Text mining of the figure suggests these Homo sapiens genes: TNF, CXCL10, CXCL11, CXCL12, CXCL13, CXCL14, CXCL9, PF4, CXCL1, CXCL2, CXCL3, CXCL5, CXCL6, CXCL8, PPBP, SPACA9, SPG21, TLR2, IRF6, C6, IL17A

Caption: At the left side of the panel, P. gingivalis W83 (injected in the bottom of mandibular anterior vestibule) stimulate TLR2 expressed by hitherto uncharacterized resident sentinel cells (e.g., gingival epithelial cells, macrophages, mast cells). This innate recognition response translates into secretion of chemokines/cytokines, which then rapidly amplify inflammation through the activation of neutrophils/endothelium. Owing to increased vascular permeability, plasma proteins extravasate, leading to the accumulation of blood-borne kininogens in extravascular tissues (center of panel). Further downstream, the cysteine protease gingipain proteolytically liberates the vasoactive kinin moiety from kininogens. Plasma leakage is fueled through reiterative cycles of B2R-dependent triggering of the endothelium by the vasoactive kinins. Based on analysis of the immunological roles of kinins released by T. cruzi (, , ), we hypothesize that immature (myeloid) DCs patrolling the inflamed mucosa (see rectangle) are activated via the kinin/B2R pathway. After migrating to submandibular draining lymph nodes, the fimbriae-bearing DCs prime naïve T cells, while at the same time instructing their development into IFN-γ-producing effector T cells (in Balb/C and C57BL/6 mice) and IL-17-producing T cells (Balb/C mice).
Paper: “Kinin danger signals proteolytically released by gingipain induce fimbriae-specific IFN-γ and IL-17-producing T cells in mice infected intramucosally with Porphyromonas gingivalis”. Ana Carolina Monteiro, et al. J Immunol. ;183(6):3700-3711. PMC2737602, F9
Pathway figure: “Kinin danger signals proteolytically released by gingipain induce fimbriae-specific IFNG and IL-17-producing T cells in mice infected intramucosally with Porphyromonas gingivalis”
